Genetic methods to suppress adult neurogenesis
Genetic Methods to Identify and Manipulate Newly Born Neurons in the Adult Brain. Itaru Imayoshi, et al. Front Neurosci. 2011;5:64. PMC3087966, F2

Genetic methods to suppress adult neurogenesis. (A) Administration of Ganciclovir (GCV) to mice carrying the transgene (GFAP-TK or Nestin-TK) results in death of dividing cells expressing herpes simplex virus thymidine kinase (HSV-TK). HSV-TK produces toxic metabolites that disrupt DNA synthesis and result in the death of dividing cells. (B) In the Nestin-CreER/NSE-DTA mouse, Nestin-CreER drives the expression of a tamoxifen (Tam)-inducible form of Cre in NSCs and a Cre-inducible diphtheria toxin fragment A (DTA) is engineered into the locus of the neuron-specific enolase (NSE) gene. Activated CreER leads to the recombination of loxP sites and removal of the STOP cassette upstream of the DTA gene, thus allowing the expression of DTA from the NSE promoter. (C) In the Nestin-rtTA/TRE-Bax mice, doxycycline (Dox) activates the rtTA protein, which binds to seven TetO sequences (TRE) to drive the expression of the pro-apoptotic protein Bax, which activates the apoptosis pathway in NSCs.
